lnx2a (ZFIN:ZDB-GENE-060228-2)
Organism: Danio rerio
Type: Gene Ontology causal activity model

Annotated activities:
- lnx2a acts causally upstream of or within exocrine pancreas development [PMID 26392552]
- lnx2a has ubiquitin protein ligase activity [PMID 26392552]